Organism: Escherichia coli O6:H1 (strain CFT073 / ATCC 700928 / UPEC)

Member: Ethanolamine ammonia-lyase small subunit, gene eutC (c2974), UniProt Q8FFA1, EC 4.3.1.7
  ethanolamine = acetaldehyde + NH4(+) [RHEA:15313]
  Cofactors: adenosylcob(III)alamin
  Location: Bacterial microcompartment
  Evidence for the pathway: by sequence model
Member: Bacterial microcompartment shell protein EutM, gene eutM (c2982), UniProt P0ABF5
  Location: Bacterial microcompartment
  Function: Probably a major component of the bacterial microcompartment (BMC) shell dedicated to ethanolamine degradation. Each homohexamer has a central pore with an opening of up to 8.6 Angstroms. A positively-charged funnel leads to the pore from each side of the hexamer. The pore probably allows metabolite passage into and out of the BMC.
Member: Bacterial microcompartment shell vertex protein EutN, gene eutN (c2981), UniProt P0AEJ9
  Location: Bacterial microcompartment
  Function: Probably forms vertices in the bacterial microcompartment (BMC) dedicated to ethanolamine degradation. It may be involved in transporting positively charged molecules into and out of the BMC.
Member: Bacterial microcompartment shell protein EutS, gene eutS (c2987), UniProt P63747
  Location: Bacterial microcompartment
  Function: A component of the bacterial microcompartment (BMC) shell dedicated to ethanolamine degradation. Its unusual hexameric shape may help form the BMC shell (By similarity). Targets at least 2 proteins (EutC and EutE) to the interior of the BMC (By similarity). Proteins such as EutS containing circularly permuted BMC domains may play a key role in conferring heterogeneity and flexibility in this BMC (Probable).
Member: Corrinoid adenosyltransferase EutT, gene eutT (c2984), UniProt P65644, EC 2.5.1.154
  2 cob(II)alamin + reduced [electron-transfer flavoprotein] + 2 ATP + 2 H2O = 2 adenosylcob(III)alamin + oxidized [electron-transfer flavoprotein] + 2 phosphate + 2 diphosphate + 3 H(+) [RHEA:66828]
  2 cob(II)inamide + reduced [electron-transfer flavoprotein] + 2 ATP + 2 H2O = 2 adenosylcob(III)inamide + oxidized [electron-transfer flavoprotein] + 2 phosphate + 2 diphosphate + 3 H(+) [RHEA:66824]
  Cofactors: a divalent metal cation
  Location: Bacterial microcompartment

Pathway: ethanolamine degradation (amine and polyamine degradation) in Escherichia coli O6:H1 (strain CFT073 / ATCC 700928 / UPEC).
